alpha-D-Glc-(1->3)-[alpha-D-Gal-(1->6)]-alpha-D-Glc-(1->3)-[L-alpha-D-Hep-(1->7)]-4-O-PO3(2-)-L-alpha-D-Hep-(1->3)-4-O-PO3(2-)-L-alpha-D-Hep-(1->5)-[alpha-Kdo-(2->4)]-alpha-Kdo-(2->6)-lipid A (cpd40122) in ModelSEED biochemistry

formula C149H260N2O78P4, charge -10; SMILES CCCCCCCCCCCCCC(=O)O[C@H](CCCCCCCCCCC)CC(=O)O[C@@H]1[C@@H](NC(=O)C[C@@H](CCCCCCCCCCC)OC(=O)CCCCCCCCCCC)[C@H](OC[C@H]2O[C@H](OP(=O)([O-])[O-])[C@H](NC(=O)C[C@H](O)CCCCCCCCCCC)[C@@H](OC(=O)C[C@H](O)CCCCCCCCCCC)[C@@H]2O)O[C@H](CO[C@]2(C(=O)[O-])C[C@@H](O[C@]3(C(=O)[O-])C[C@@H](O)[C@@H](O)[C@@H]([C@H](O)CO)O3)[C@@H](O[C@H]3O[C@H]([C@@H](O)CO)[C@@H](OP(=O)([O-])[O-])[C@H](O[C@H]4O[C@H]([C@@H](O)CO[C@H]5O[C@H]([C@@H](O)CO)[C@@H](O)[C@H](O)[C@@H]5O)[C@@H](OP(=O)([O-])[O-])[C@H](O[C@H]5O[C@H](CO[C@H]6O[C@H](CO)[C@H](O)[C@H](O)[C@H]6O)[C@@H](O)[C@H](O[C@H]6O[C@H](CO)[C@@H](O)[C@H](O)[C@H]6O)[C@H]5O)[C@@H]4O)[C@@H]3O)[C@@H]([C@H](O)CO)O2)[C@H]1OP(=O)([O-])[O-]; InChIKey SCHCLYNSYWDAGC-BYLJMSECSA-D

Synonyms: galactosyl-glucosyl2-heptosyl3-KDO2-lipid A-bisphosphate(10-)

ChEBI 62002

Formed in:
- UDP-glucose + alpha-D-Gal-(1->6)-alpha-D-Glc-(1->3)-[L-alpha-D-Hep-(1->7)]-4-O-PO3(2-)-L-alpha-D-Hep-(1->3)-4-O-PO3(2-)-L-alpha-D-Hep-(1->5)-[alpha-Kdo-(2->4)]-alpha-Kdo-(2->6)-lipid A => UDP + H+ + alpha-D-Glc-(1->3)-[alpha-D-Gal-(1->6)]-alpha-D-Glc-(1->3)-[L-alpha-D-Hep-(1->7)]-4-O-PO3(2-)-L-alpha-D-Hep-(1->3)-4-O-PO3(2-)-L-alpha-D-Hep-(1->5)-[alpha-Kdo-(2->4)]-alpha-Kdo-(2->6)-lipid A (rxn49922)
Consumed in:
- UDP-glucose + alpha-D-Glc-(1->3)-[alpha-D-Gal-(1->6)]-alpha-D-Glc-(1->3)-[L-alpha-D-Hep-(1->7)]-4-O-PO3(2-)-L-alpha-D-Hep-(1->3)-4-O-PO3(2-)-L-alpha-D-Hep-(1->5)-[alpha-Kdo-(2->4)]-alpha-Kdo-(2->6)-lipid A => UDP + H+ + alpha-D-Glc-(1->2)-alpha-D-Glc-(1->3)-[alpha-D-Gal-(1->6)]-alpha-D-Glc-(1->3)-[L-alpha-D-Hep-(1->7)]-4-O-PO3(2-)-L-alpha-D-Hep-(1->3)-4-O-PO3(2-)-L-alpha-D-Hep-(1->5)-[alpha-Kdo-(2->4)]-alpha-Kdo-(2->6)-lipid A (rxn49923)